Caption: (A) Schematic representation of methanol dehydrogenase (MDH)- and MaDH-mediated methylamine metabolism in M. extorquens. Primary oxidation generates free formaldehyde, which is oxidized to formate by the H4MPT-dependent C1 dissimilation pathway. Formate is reduced by the H4F-dependent C1 assimilation pathway and assimilated using the serine cycle. The reaction highlighted in red, mediated by FtfL (formyl-tetrahydrofolate ligase), is unique to this topology. (B) Schematic representation of chloromethane metabolism in M. extorquens CM4. Primary oxidation produces H4F derivatives, using an H4F-dependent C1 dissimilation pathway, and completely bypasses formaldehyde production. Methylene tetrahydrofolate (CH2=H4F) is assimilated using the serine cycle. The reactions highlighted in orange, which are catalyzed by enzymes of the H4F-dependent C1 dissimilatory pathway (MetF, FolD, and PurU), are unique to this topology. (C) Schematic representation of the metabolic network involved in methylamine growth if the end product of the N-methylglutamate pathway is formaldehyde. The condensation of formaldehyde and H4F to form CH2=H4F, highlighted in blue, is unique to this topology. (D) Schematic representation of the metabolic network involved in methylamine growth if the end product of the N-methylglutamate pathway is CH2=H4F. CH2=H4F enters the H4MPT-mediated C1 assimilation pathway either by dissociation to formaldehyde (I) or by a direct cofactor switch (II). These two alternate reactions, indicated by green arrows, are unique to this topology.
Paper: Methylamine Utilization via the N-Methylglutamate Pathway in Methylobacterium extorquens PA1 Involves a Novel Flow of Carbon through C1 Assimilation and Dissimilation Pathways. Dipti D. Nayak, et al. J Bacteriol. 2014 Dec;196(23):4130-4139. PMC4248863, F5
Pathway figure: Schematic representation of methanol dehydrogenase (MDH)- and MaDH-mediated methylamine metabolism in M
